Pathway figure: Adaptive Immune Responses, Immune Escape and Immune-Mediated Pathogenesis during HDV Infection
Paper: Adaptive Immune Responses, Immune Escape and Immune-Mediated Pathogenesis during HDV Infection. Valerie Oberhardt, et al. Viruses. 2022 Feb;14(2):198. PMC8880046, F2
Candidate Homo sapiens genes, from OCR of the figure and alias matching: STAT3, CD69, CD38
Candidate Mus musculus genes, from OCR of the figure and alias matching: Stat3, Cd69, Cd38

Caption: A variety of molecular and cellular pathways contribute to liver inflammation in HBV/HDV co-infection, causing liver cirrhosis. (A) L-HDAg can interact with different signaling pathways in a direct or indirect manner, resulting in amplified cytokine responses. This results in an increased activation of the transcription factors STAT-3, c-Jun, and NF-κB and transcription of genes contributing to inflammation. (B) HDV induces ISGs, including proteins involved in the antigen presentation pathway. In consequence, compared to HBV mono-infection, more HBV epitopes are presented on the cell surface, resulting in an increased activation of HBV-specific CD8+ T cells and general lymphocyte recruitment. (C) Increased numbers of NK and MAIT cells are detected in HBV/HDV co-infected livers, as well as increased numbers of HDV-specific CD8+ T cells. CD8+ T cells have a tissue resident phenotype. MAIT, NK, and CD8+ T cells are in an effector state indicated by degranulation and activation molecule expression, among them NKG2D, which recognizes its ligand MIC-A/B on infected hepatocytes. Created with BioRender.com, 1 December 2021.
